Regulated entity: SP7
Type: protein
Organism: Homo sapiens
Identifier: Q8TDD2
Protein name: Transcription factor Sp7

Curated causal relations that act on it:
- AKT (protein family: AKT1, AKT2, AKT3) up-regulates SP7 by phosphorylation.
  Evidence (PMID 21777568; Homo sapiens): We found that Akt phosphorylates Osterix and that Akt activation increases protein stability, osteogenic activity and transcriptional activity of Osterix. We also found that BMP-2 increases the protein level of Osterix in an Akt activity-dependent manner.
- AKT1 (RAC-alpha serine/threonine-protein kinase) up-regulates SP7 by phosphorylation.
  Evidence (PMID 21777568; Homo sapiens): We found that Akt phosphorylates Osterix and that Akt activation increases protein stability, osteogenic activity and transcriptional activity of Osterix. We also found that BMP-2 increases the protein level of Osterix in an Akt activity-dependent manner.
  Evidence (PMID 21619873; Homo sapiens): Akt, a member of the ser-ine/threonine-specific protein kinase, was found to phosphorylate osx and dlx5
- MAPK14 (Mitogen-activated protein kinase 14) up-regulates the activity of SP7 by phosphorylation.
  Evidence (PMID 20682789; Mus musculus): We therefore propose that Osterix binds to Sp1 sequences on target gene promoters and that its phosphorylation by p38 enhances recruitment of coactivators to form transcriptionally active complexes
- RUNX2 (Runt-related transcription factor 2) up-regulates SP7 by transcriptional regulation (indirect).
  Evidence (PMID 16574347; Mus musculus): Osx promoter activity was up-regulated by 2 fold after Runx2 over-expression in ATDC5 cells. Osx Is Phosphorylated by p38 at Ser-73 and Ser-77